IRAK4 (Homo sapiens): relations recorded in Comparative Toxicogenomics Database
Gene-to-gene relations here were derived automatically, often by joining two papers through a shared chemical. They need not mean that one gene acts on the other.

IRAK4 changes the state of CXCL10; IRF5.
IRAK4 controls expression of CXCL8 [PMID 21220698].
IRAK4 has its expression controlled by PRKAA1 [PMID 28964808].
IRAK4 is affected by Arsenic [PMID 25304211]; Fusaric acid [PMID 30582969]; N(alpha)-methyl-L-tryptophan [PMID 31054353]; acrolein [PMID 32699268]; aflatoxin B1 [PMID 27153756]; alpha-pinene [PMID 32699268]; benzo[a]pyrene [PMID 27901495]; butanal [PMID 26079696]; casticin [PMID 27862857]; cisplatin [PMID 27392435]; cyclosporin A [PMID 25562108, 27989131]; disodium selenite [PMID 18175754]; doxorubicin [PMID 29803840]; entinostat [PMID 27188386]; ethanol [PMID 28964808]; glycidyl methacrylate [PMID 36641056]; lipopolysaccharide [PMID 28964808]; methotrexate [PMID 17400583]; mifepristone [PMID 17701593]; nickel dichloride [PMID 21473897]; ozone [PMID 32699268]; perfluorooctanoic acid [PMID 36326898]; progesterone [PMID 17701593]; protein kinase inhibitor [PMID 28003376, 28924041]; resiquimod [PMID 28924041].
IRAK4 is affected by silicon dioxide [PMID 25351596, 25895662]; testosterone [PMID 33359661]; valproic acid [PMID 29154799]; volatile organic compound [PMID 32699268].